RHEA:11564: cellobionic acid phosphorylase

Enzyme classification: EC 2.4.1.321, cellobionic acid phosphorylase
Equation: 4-O-beta-D-glucopyranosyl-D-gluconate + phosphate = D-gluconate + alpha-D-glucose 1-phosphate
Left side:
- 4-O-beta-D-glucopyranosyl-D-gluconate [cellobionate]: CHEBI:76825; formula C12H21O12, charge -1; SMILES O=C([O-])[C@H](O)[C@@H](O)[C@H](O[C@@H]1O[C@H](CO)[C@@H](O)[C@H](O)[C@H]1O)[C@H](O)CO
- phosphate [hydrogenphosphate]: CHEBI:43474; formula HO4P, charge -2; SMILES O=P([O-])([O-])O
Right side:
- D-gluconate: CHEBI:18391; formula C6H11O7, charge -1; SMILES O=C([O-])[C@H](O)[C@@H](O)[C@H](O)[C@H](O)CO
- alpha-D-glucose 1-phosphate [α-D-glucose 1-phosphate(2−)]: CHEBI:58601; formula C6H11O9P, charge -2; SMILES O=P([O-])([O-])O[C@H]1O[C@H](CO)[C@@H](O)[C@H](O)[C@H]1O
Reaction SMILES (left to right): O=C([O-])[C@H](O)[C@@H](O)[C@H](O[C@@H]1O[C@H](CO)[C@@H](O)[C@H](O)[C@H]1O)[C@H](O)CO.O=P([O-])([O-])O>>O=C([O-])[C@H](O)[C@@H](O)[C@H](O)[C@H](O)CO.O=P([O-])([O-])O[C@H]1O[C@H](CO)[C@@H](O)[C@H](O)[C@H]1O
Status: approved, chemically balanced.
Cross-references: KEGG R10832; MetaCyc RXN-15204

Enzymes curated in Swiss-Prot (2 proteins, 2 organisms):
- Neurospora crassa (strain ATCC 24698 / 74-OR23-1A / CBS 708.71 / DSM 1257 / FGSC 987): NCU09425, Cellobionic acid phosphorylase (Q7S0S2; experimental; PMID:24055472)
- Xanthomonas campestris pv. campestris (strain ATCC 33913 / DSM 3586 / NCPPB 528 / LMG 568 / P 25): XCC4077, Cellobionic acid phosphorylase (Q8P3J4; experimental; PMID:24055472)

Literature: PMID:24055472
